Data on one enzyme class from the literature (BRENDA)
Reaction: UDP-alpha-D-galactose + sn-glycerol 3-phosphate = UDP + 2-(alpha-D-galactosyl)-sn-glycerol 3-phosphate
Natural substrates and products in Neoporphyra perforata: UDPgalactose + sn-glycerol 3-phosphate -> UDP + 2-(alpha-D-galactosyl)-sn-glycerol 3-phosphate (key enzyme in floridoside biosynthesis) [Meng 1991]
Substrates and products in Neoporphyra perforata: UDPgalactose + sn-glycerol 3-phosphate -> UDP + 2-(alpha-D-galactosyl)-sn-glycerol 3-phosphate (high substrate specificity) [Meng 1991]
Cofactors in Neoporphyra perforata: no cofactor or activator found [Meng 1991]
Activators (+) in Neoporphyra perforata: no cofactor or activator found [Meng 1991]
Inhibitors (-) in Neoporphyra perforata: UDP (5 mM, competitive) [Meng 1991]
KM in Neoporphyra perforata: 2.7 mM for UDPgalactose [Meng 1991]; 8 mM for sn-glycerol 3-phosphate [Meng 1991]
Specific activity in Neoporphyra perforata: 0.177 µmol/min/mg [Meng 1991]
Molecular weight in Neoporphyra perforata: 120000 Da (HPLC gel filtration) [Meng 1991]
Purification in Neoporphyra perforata: 25fold [Meng 1991]
Natural substrates and products in Galdieria sulphuraria: UDP-alpha-D-galactose + sn-glycerol 3-phosphate -> UDP + 2-(alpha-D-galactosyl)-sn-glycerol 3-phosphate [Pade 2015]
Substrates and products in Galdieria sulphuraria: metabolite analysis by mass spectrometry [Pade 2015]
Function in Galdieria sulphuraria: physiological function (key enzyme floridoside phosphate synthase catalyzes the formation of floridoside phosphate from glycerol-3-phosphate and UDP-galactose. The intermediate is dephosphorylated by the floridoside phosphate phosphatase reaction to yield floridoside) [Pade 2015]
Source tissue in Galdieria sulphuraria: cells are grown in basal medium containing 25mM glucose as sole carbon source [Pade 2015]
pH optimum in Galdieria sulphuraria: 8 (assay at) [Pade 2015]
Temperature optimum in Galdieria sulphuraria: 30 °C (assay at) [Pade 2015]
Cloning in Galdieria sulphuraria: gene Gasu_10960, DNA and amino acid sequence determination and analysis, phylogenetic analysis and tree. Complementation of a salt-sensitive, glucosylglycerol-defective mutant of Synechocystis sp. PCC 6803 with Gasu_10960 [Pade 2015]
Natural substrates and products in Catenella nipae: UDPgalactose + sn-glycerol 3-phosphate -> UDP + 2-(alpha-D-galactosyl)-sn-glycerol 3-phosphate (involved in biosynthesis of floridoside, a typical low-molecular weight red algal carbohydrate) [Kremer 1981]
Substrates and products in Catenella nipae: UDPgalactose + sn-glycerol 3-phosphate -> UDP + 2-(alpha-D-galactosyl)-sn-glycerol 3-phosphate (product: the product is hydrolyzed by a phosphatase to floridoside) [Kremer 1981]
Source tissue in Catenella nipae: thallus [Kremer 1981]
pH optimum in Catenella nipae: 7.5 (assay at) [Kremer 1981]
Temperature optimum in Catenella nipae: 20 °C (assay at) [Kremer 1981]
Natural substrates and products in Chondrus crispus: UDPgalactose + sn-glycerol 3-phosphate -> UDP + 2-(alpha-D-galactosyl)-sn-glycerol 3-phosphate (involved in biosynthesis of floridoside, a typical low-molecular weight red algal carbohydrate) [Kremer 1981]
Substrates and products in Chondrus crispus: UDPgalactose + sn-glycerol 3-phosphate -> UDP + 2-(alpha-D-galactosyl)-sn-glycerol 3-phosphate (product: the product is hydrolyzed by a phosphatase to floridoside) [Kremer 1981]
Source tissue in Chondrus crispus: thallus [Kremer 1981]
pH optimum in Chondrus crispus: 7.5 (assay at) [Kremer 1981]
Temperature optimum in Chondrus crispus: 20 °C (assay at) [Kremer 1981]
Natural substrates and products in Corallina officinalis / Porphyra umbilicalis: UDPgalactose + sn-glycerol 3-phosphate -> UDP + 2-(alpha-D-galactosyl)-sn-glycerol 3-phosphate (involved in biosynthesis of floridoside, a typical low-molecular weight red algal carbohydrate) [Kremer 1981]
Substrates and products in Corallina officinalis / Porphyra umbilicalis: UDPgalactose + sn-glycerol 3-phosphate -> UDP + 2-(alpha-D-galactosyl)-sn-glycerol 3-phosphate (product: the product is hydrolyzed by a phosphatase to floridoside) [Kremer 1981]
Source tissue in Corallina officinalis / Porphyra umbilicalis: thallus [Kremer 1981]
pH optimum in Corallina officinalis / Porphyra umbilicalis: 7.5 (assay at) [Kremer 1981]
Temperature optimum in Corallina officinalis / Porphyra umbilicalis: 20 °C (assay at) [Kremer 1981]
Natural substrates and products in Cystoclonium purpureum: UDPgalactose + sn-glycerol 3-phosphate -> UDP + 2-(alpha-D-galactosyl)-sn-glycerol 3-phosphate (involved in biosynthesis of floridoside, a typical low-molecular weight red algal carbohydrate) [Kremer 1981]
Substrates and products in Cystoclonium purpureum: UDPgalactose + sn-glycerol 3-phosphate -> UDP + 2-(alpha-D-galactosyl)-sn-glycerol 3-phosphate (product: the product is hydrolyzed by a phosphatase to floridoside) [Kremer 1981]
Source tissue in Cystoclonium purpureum: thallus [Kremer 1981]
pH optimum in Cystoclonium purpureum: 7.5 (assay at) [Kremer 1981]
Temperature optimum in Cystoclonium purpureum: 20 °C (assay at) [Kremer 1981]
Natural substrates and products in Dumontia incrassata: UDPgalactose + sn-glycerol 3-phosphate -> UDP + 2-(alpha-D-galactosyl)-sn-glycerol 3-phosphate (involved in biosynthesis of floridoside, a typical low-molecular weight red algal carbohydrate) [Kremer 1981]
Substrates and products in Dumontia incrassata: UDPgalactose + sn-glycerol 3-phosphate -> UDP + 2-(alpha-D-galactosyl)-sn-glycerol 3-phosphate (product: the product is hydrolyzed by a phosphatase to floridoside) [Kremer 1981]
Source tissue in Dumontia incrassata: thallus [Kremer 1981]
pH optimum in Dumontia incrassata: 7.5 (assay at) [Kremer 1981]
Temperature optimum in Dumontia incrassata: 20 °C (assay at) [Kremer 1981]
Natural substrates and products in Lomentaria umbellata: UDPgalactose + sn-glycerol 3-phosphate -> UDP + 2-(alpha-D-galactosyl)-sn-glycerol 3-phosphate (involved in biosynthesis of floridoside, a typical low-molecular weight red algal carbohydrate) [Kremer 1981]
Substrates and products in Lomentaria umbellata: UDPgalactose + sn-glycerol 3-phosphate -> UDP + 2-(alpha-D-galactosyl)-sn-glycerol 3-phosphate (product: the product is hydrolyzed by a phosphatase to floridoside) [Kremer 1981]
Source tissue in Lomentaria umbellata: thallus [Kremer 1981]
pH optimum in Lomentaria umbellata: 7.5 (assay at) [Kremer 1981]
Temperature optimum in Lomentaria umbellata: 20 °C (assay at) [Kremer 1981]
Natural substrates and products in Catenella nipae Zan.: UDPgalactose + sn-glycerol 3-phosphate -> UDP + 2-(alpha-D-galactosyl)-sn-glycerol 3-phosphate (involved in biosynthesis of floridoside, a typical low-molecular weight red algal carbohydrate) [Kremer 1981]
Substrates and products in Catenella nipae Zan.: UDPgalactose + sn-glycerol 3-phosphate -> UDP + 2-(alpha-D-galactosyl)-sn-glycerol 3-phosphate (product: the product is hydrolyzed by a phosphatase to floridoside) [Kremer 1981]
Natural substrates and products in Chondrus crispus Stackh.: UDPgalactose + sn-glycerol 3-phosphate -> UDP + 2-(alpha-D-galactosyl)-sn-glycerol 3-phosphate (involved in biosynthesis of floridoside, a typical low-molecular weight red algal carbohydrate) [Kremer 1981]
Substrates and products in Chondrus crispus Stackh.: UDPgalactose + sn-glycerol 3-phosphate -> UDP + 2-(alpha-D-galactosyl)-sn-glycerol 3-phosphate (product: the product is hydrolyzed by a phosphatase to floridoside) [Kremer 1981]
Natural substrates and products in Agarophyton tenuistipitatum: UDP-galactose + sn-glycerol 3-phosphate -> UDP + 2-(alpha-D-galactosyl)-sn-glycerol 3-phosphate (the enzyme is involved in synthesis and degradation of floridoside. Decrease in enzyme activity during nutrient limitation. Addition of nutrients causes an increase in enzyme activity and a decrease in the content of starch and floridoside) [Collen 2004]
Natural substrates and products in Galdieria sulphuraria 074G: UDP-alpha-D-galactose + sn-glycerol 3-phosphate -> UDP + 2-(alpha-D-galactosyl)-sn-glycerol 3-phosphate [Pade 2015]
Substrates and products in Galdieria sulphuraria 074G: metabolite analysis by mass spectrometry [Pade 2015]

Enzyme: EC 2.4.1.137: sn-glycerol-3-phosphate 2-alpha-galactosyltransferase.
Class: Transferases > Glycosyltransferases > Hexosyltransferases
Synonyms: floridoside phosphate synthase, floridoside phosphate synthase/phosphatase fusion protein, floridoside-phosphate synthase, FPS, synthetase, floridoside phosphate, UDP-galactose, sn-3-glycerol phosphate:1-2' galactosyltransferase, UDP-galactose:sn-glycerol-3-phosphate-2-D-galactosyl transferase
Protein in Neoporphyra perforata: studied in [Meng 1991]
Protein in Galdieria sulphuraria: gene Gasu_10960 [Pade 2015]
Names used in Galdieria sulphuraria: floridoside phosphate synthase/phosphatase fusion protein [Pade 2015]
Protein in Catenella nipae: Zan. [Kremer 1981]
Protein in Chondrus crispus: Stackh. [Kremer 1981]
Protein in Corallina officinalis / Porphyra umbilicalis: studied in [Kremer 1981]
Protein in Cystoclonium purpureum: Lightf., Batt. [Kremer 1981]
Protein in Dumontia incrassata: O.F. Müller, Lamour. [Kremer 1981]
Protein in Lomentaria umbellata: H. u. H., Gendo [Kremer 1981]
Protein in Catenella nipae Zan.: Zan. [Kremer 1981]
Protein in Chondrus crispus Stackh.: Stackh. [Kremer 1981]
Protein in Agarophyton tenuistipitatum: studied in [Collen 2004]
Names used in Agarophyton tenuistipitatum: floridoside phosphate synthase [Collen 2004]
Protein in Galdieria sulphuraria 074G: gene Gasu_10960 [Pade 2015]

References:
[Kremer 1981] Kremer, B.P.; Kirst, G.O. Biosynthesis of 2-O-D-glycerol-alpha-D-galactopyranoside (floridoside) in marine Rhodophyceae (1981), Plant Sci. Lett., 23, 349-357.
[Meng 1991] Meng, J.; Srivastava, L.M. Partial purification and characterization of floridoside phosphate synthase from Porphyra perforata (1991), Phytochemistry, 30, 1763-1766.
[Collen 2004] Collen, P.N.; Camitz, A.; Hancock, R.D.; Viola, R.; Pedersen, M. Effect of nutrient deprivation and resupply on metabolites and enzymes related to carbon allocation in Gracilaria tenuistipitata (Rhodophyta) (2004), J. Phycol., 40, 305-314.
[Pade 2015] Pade, N.; Linka, N.; Ruth, W.; Weber, A.P.; Hagemann, M. Floridoside and isofloridoside are synthesized by trehalose 6-phosphate synthase-like enzymes in the red alga Galdieria sulphuraria (2015), New Phytol., 205, 1227-1238.